coenzyme A biosynthesis II (eukaryotic)

Organism: Arabidopsis thaliana
Source: AraCyc PMN 17

Identifier: PWY-7851
Pathway class: Coenzyme A Biosynthesis
Part of: superpathway of coenzyme A biosynthesis II (plants)
Linked pathways: (R)-4'-phosphopantothenate -> phosphopantothenate biosynthesis I
References: PMID 15893380, 16415216, 12860978, 12614618, 19915539, 9636153, 11856338, 15192104, 19915531

Summary:
General Background Coenzyme A (CoA) is a cofactor of ubiquitous occurrence in plants, bacteria, and animals needed in a large number of enzymatic reactions central to intermediary metabolism, including the oxidation of fatty acids, carbohydrates, and amino acids. Coenzyme A is the common acyl carrier in prokaryotic and eukaryotic cells required for a multitude of reactions for both biosynthetic and degradative pathways amongst others forming derivatives that are key intermediates in energy metabolism [PMID 16415216]. The biosynthesis of CoA is of equal importance with regard to its recognition as a target for antibacterial drug discovery and to the association of human neurodegenerative disorder with mutations in EC 2.7.1.33, pantothenate kinase [PMID 15893380]. About This Pathway The CoA biosynthesis precursor 3-methyl-2-oxobutanoate is an intermediate in the synthesis of L-valine (see L-valine biosynthesis). This compound is converted in two steps to (R)-pantoate, as shown in phosphopantothenate biosynthesis I. The latter is converted into (R)-4'-phosphopantothenate is two steps, involving a β-alanine ligase and a kinase. In most organsims the ligase acts before the kinase (EC 6.3.2.1, pantoate—β-alanine ligase (AMP-forming) followed by EC 2.7.1.33, pantothenate kinase, as described in phosphopantothenate biosynthesis I and phosphopantothenate biosynthesis II. However, in archaea the order is reversed, and EC 2.7.1.169, pantoate kinase acts before EC 6.3.2.36, 4-phosphopantoate—β-alanine ligase, as described in phosphopantothenate biosynthesis III (archaebacteria). The kinases are feedback inhibited by CoA itself, accounting for the primary regulatory mechanism of CoA biosynthesis. The addition of L-cysteine to (R)-4'-phosphopantothenate, resulting in the formation of (R)-4'-phosphopantothenoyl-L-cysteine (PPC), is followed by decarboxylation of PPC to 4'-phosphopantetheine. The ultimate reaction is catalyzed by EC 2.7.1.24, dephospho-CoA kinase, which converts 4'-phosphopantetheine to CoA. All enzymes of this pathway are essential for growth. The reactions in the biosynthetic route towards CoA are identical in most organisms, although there are differences in the functionality of the involved enzymes. In plants every step is catalyzed by single monofunctional enzymes, whereas in bacteria and mammals bifunctional enzymes are often employed [PMID 16415216]. About this pathway in yeast The conversion of (R)-4'-phosphopantothenoyl-L-cysteine to 4'-phosphopantetheine is catalyzed by EC 4.1.1.36, phosphopantothenoylcysteine decarboxylase. In Saccharomyces cerevisiae this is a unique heterotrimeric enzyme encoded by three genes, CAB3, SIS2 and VHS3 which although similar in structure are irreplaceable and fulfill distinctive essential functions in the protein complex. Two of the three genes, SIS2 and VHS3, are moonlighting proteins which are not only involved as PPCDC subunits in CoA biosynthesis but also known to be inhibitors/negative regulators of the serine/threonine protein phosphatase Ppz1 [PMID 9636153, 11856338, 15192104]. Hence, this enzyme complex stands as an example of cross-talks between metabolic and signaling pathways indicating the possibility of exerting regulatory influence from one pathway to another [PMID 19915531].

Reactions in order:
1. (R)-4'-phosphopantothenate + L-cysteine + ATP => H+ + (R)-4'-phosphopantothenoyl-L-cysteine + pyrophosphate + AMP (EC 6.3.2.51; RXN66-555)
   enzyme: phosphopantothenoylcysteine synthetase, encoded by ATCoaB (AT1G12350); evidence: PMID 12860978. Note: The cDNA encoding the phosphopantothenoylcysteine synthetase (PPC synthetase) was isolated from Arabidopsis thaliana and recombinantly expressed in E. coli. The molecular function was shown to add cysteine forming (R)-4'-phospho-N-pantothenoylcysteine (PPC) [PMID 12860978]. This reaction is thought to be a key reaction because it forms the peptide bond between 4-phosphopantothenate and cysteine introducing (after decarboxylation) the reactive cysteamine residue of coenzyme A. Like the mammalian enzyme, and unlike the bacterial enzyme, the plant enzyme uses ATP to drive the reaction [PMID 12860978].
2. H+ + (R)-4'-phosphopantothenoyl-L-cysteine => 4'-phosphopantetheine + CO2 (EC 4.1.1.36; P-PANTOCYSDECARB-RXN)
   enzyme: phosphopantothenoylcysteine decarboxylase, encoded by AtCoaC (AT3G18030); evidence: PMID 12860978, 12614618. Note: The cDNA encoding the phosphopantothenoylcysteine decarboxylase (PPCDC) was isolated from Arabidopsis thaliana and recombinantly expressed in E. coli. The molecular function was shown to liberate carbon dioxide forming 4'-phosphopantetheine [PMID 12860978]. The enzyme has been crystallized and its reaction mechanism investigated [PMID 12614618].
   enzyme: phosphopantothenoylcysteine decarboxylase, encoded by AT1G48605
3. H+ + 4'-phosphopantetheine + ATP => 3'-dephospho-CoA + pyrophosphate (EC 2.7.7.3; PANTEPADENYLYLTRAN-RXN)
   enzyme: 4'-phosphopantetheine adenylyltransferase, encoded by AtCoaD (AT2G18250)
4. 3'-dephospho-CoA + ATP => coenzyme A + ADP + H+ (EC 2.7.1.24; DEPHOSPHOCOAKIN-RXN)
   enzyme: dephospho-CoA kinase, encoded by AtCoaE (AT2G27490)

Genes (5): COAB, HAL3A, ATHAL3B, COAD, ATCOAE
